4-(N-methyl-N-nitrosamino)-1-(3-pyridyl)-1-butanone
organism not stated, Comparative Toxicogenomics Database, MeSH C016583

4-(N-methyl-N-nitrosamino)-1-(3-pyridyl)-1-butanone results in increased expression of mRNA:
- CDH2, TWIST1 (PMID 31759049)

4-(N-methyl-N-nitrosamino)-1-(3-pyridyl)-1-butanone results in decreased expression of mRNA:
- CDH1 (PMID 31759049)

4-(N-methyl-N-nitrosamino)-1-(3-pyridyl)-1-butanone results in increased expression of protein:
- TWIST1 (PMID 31759049)

Interactions in context:
- AKR1B10 protein results in increased reduction of 4-(N-methyl-N-nitrosamino)-1-(3-pyridyl)-1-butanone (PMID 28257955)
- drospirenone inhibits the reaction [AKR1B10 protein results in increased reduction of 4-(N-methyl-N-nitrosamino)-1-(3-pyridyl)-1-butanone] (PMID 28257955)
- Estradiol inhibits the reaction [AKR1B10 protein results in increased reduction of 4-(N-methyl-N-nitrosamino)-1-(3-pyridyl)-1-butanone] (PMID 28257955)
- Ethinyl Estradiol inhibits the reaction [AKR1B10 protein results in increased reduction of 4-(N-methyl-N-nitrosamino)-1-(3-pyridyl)-1-butanone] (PMID 28257955)
- Progesterone inhibits the reaction [AKR1B10 protein results in increased reduction of 4-(N-methyl-N-nitrosamino)-1-(3-pyridyl)-1-butanone] (PMID 28257955)
- Testosterone inhibits the reaction [AKR1B10 protein results in increased reduction of 4-(N-methyl-N-nitrosamino)-1-(3-pyridyl)-1-butanone] (PMID 28257955)
- AKR1C1 protein results in increased reduction of 4-(N-methyl-N-nitrosamino)-1-(3-pyridyl)-1-butanone (PMID 28257955)
- drospirenone inhibits the reaction [AKR1C1 protein results in increased reduction of 4-(N-methyl-N-nitrosamino)-1-(3-pyridyl)-1-butanone] (PMID 28257955)
- Ethinyl Estradiol inhibits the reaction [AKR1C1 protein results in increased reduction of 4-(N-methyl-N-nitrosamino)-1-(3-pyridyl)-1-butanone] (PMID 28257955)
- Progesterone inhibits the reaction [AKR1C1 protein results in increased reduction of 4-(N-methyl-N-nitrosamino)-1-(3-pyridyl)-1-butanone] (PMID 28257955)
- AKR1C2 protein results in increased reduction of 4-(N-methyl-N-nitrosamino)-1-(3-pyridyl)-1-butanone (PMID 28257955)
- drospirenone inhibits the reaction [AKR1C2 protein results in increased reduction of 4-(N-methyl-N-nitrosamino)-1-(3-pyridyl)-1-butanone] (PMID 28257955)
- Estradiol inhibits the reaction [AKR1C2 protein results in increased reduction of 4-(N-methyl-N-nitrosamino)-1-(3-pyridyl)-1-butanone] (PMID 28257955)
- Ethinyl Estradiol inhibits the reaction [AKR1C2 protein results in increased reduction of 4-(N-methyl-N-nitrosamino)-1-(3-pyridyl)-1-butanone] (PMID 28257955)
- Progesterone inhibits the reaction [AKR1C2 protein results in increased reduction of 4-(N-methyl-N-nitrosamino)-1-(3-pyridyl)-1-butanone] (PMID 28257955)
- Testosterone inhibits the reaction [AKR1C2 protein results in increased reduction of 4-(N-methyl-N-nitrosamino)-1-(3-pyridyl)-1-butanone] (PMID 28257955)
- AKR1C4 protein results in increased reduction of 4-(N-methyl-N-nitrosamino)-1-(3-pyridyl)-1-butanone (PMID 28257955)
- drospirenone inhibits the reaction [AKR1C4 protein results in increased reduction of 4-(N-methyl-N-nitrosamino)-1-(3-pyridyl)-1-butanone] (PMID 28257955)
- Progesterone inhibits the reaction [AKR1C4 protein results in increased reduction of 4-(N-methyl-N-nitrosamino)-1-(3-pyridyl)-1-butanone] (PMID 28257955)
- Testosterone inhibits the reaction [AKR1C4 protein results in increased reduction of 4-(N-methyl-N-nitrosamino)-1-(3-pyridyl)-1-butanone] (PMID 28257955)
- CBR1 protein results in increased reduction of 4-(N-methyl-N-nitrosamino)-1-(3-pyridyl)-1-butanone (PMID 28257955)
- TWIST1 protein affects the reaction [4-(N-methyl-N-nitrosamino)-1-(3-pyridyl)-1-butanone results in decreased expression of CDH1 mRNA] (PMID 31759049)
- TWIST1 protein affects the reaction [4-(N-methyl-N-nitrosamino)-1-(3-pyridyl)-1-butanone results in increased expression of CDH2 mRNA] (PMID 31759049)
- 4-(N-methyl-N-nitrosamino)-1-(3-pyridyl)-1-butanone binds to and results in increased activity of CHRNA7 protein (PMID 17459420)
- CYP1A2 protein results in increased metabolism of 4-(N-methyl-N-nitrosamino)-1-(3-pyridyl)-1-butanone (PMID 25221795)
- CYP2A13 protein results in increased activity of 4-(N-methyl-N-nitrosamino)-1-(3-pyridyl)-1-butanone (PMID 22486895)
- CYP2A13 protein results in increased metabolism of 4-(N-methyl-N-nitrosamino)-1-(3-pyridyl)-1-butanone (PMID 23142425)
- CYP2A6 protein results in increased metabolism of 4-(N-methyl-N-nitrosamino)-1-(3-pyridyl)-1-butanone (PMID 17454707, 25221795)
- CYP2B6 protein results in increased metabolism of 4-(N-methyl-N-nitrosamino)-1-(3-pyridyl)-1-butanone (PMID 25221795)
- CYP2D6 protein results in increased metabolism of 4-(N-methyl-N-nitrosamino)-1-(3-pyridyl)-1-butanone (PMID 25221795)
- CYP2E1 protein results in increased metabolism of 4-(N-methyl-N-nitrosamino)-1-(3-pyridyl)-1-butanone (PMID 25221795)
- CYP3A4 protein results in increased metabolism of 4-(N-methyl-N-nitrosamino)-1-(3-pyridyl)-1-butanone (PMID 25221795)
- CYP3A5 protein results in increased metabolism of 4-(N-methyl-N-nitrosamino)-1-(3-pyridyl)-1-butanone (PMID 25221795)
- UGT2B7 protein results in increased metabolism of 4-(N-methyl-N-nitrosamino)-1-(3-pyridyl)-1-butanone (PMID 23142425)

Effects on cell and tissue processes:
- 4-(N-methyl-N-nitrosamino)-1-(3-pyridyl)-1-butanone results in increased cell population proliferation, in Lung, Cell Line, Tumor (PMID 17630920)
- 4-(N-methyl-N-nitrosamino)-1-(3-pyridyl)-1-butanone results in increased cell population proliferation, in Endothelial Cells (PMID 17630920)
- 4-(N-methyl-N-nitrosamino)-1-(3-pyridyl)-1-butanone results in increased wound healing, spreading of cells, in Lung, Cell Line, Tumor (PMID 31759049)
- TWIST1 protein affects the reaction [4-(N-methyl-N-nitrosamino)-1-(3-pyridyl)-1-butanone results in increased wound healing, spreading of cells], in Lung, Cell Line, Tumor (PMID 31759049)
